Estrenes
Mus musculus, Comparative Toxicogenomics Database, MeSH D004963

Estrenes results in increased expression of mRNA:
- Tac1 (PMID 19627578)
